Organism: Homo sapiens
Assembly: Heterodimer

Components:
- CREB3 (Cyclic AMP-responsive element-binding protein 3, UniProt O43889), 1 copy
- BATF3 (Basic leucine zipper transcriptional factor ATF-like 3, UniProt Q9NR55), 1 copy

Evidence: physical interaction evidence used in manual assertion (ECO:0000353); intact:EBI-10891669
References: PMID 28186491, PMID 23661758, PMID 20102225

Complex: bZIP transcription factor complex, BATF3-CREB3
Complex Portal accession: CPX-7109
Also called: BATF3-CREB3 transcription factor complex

Transcription factor complex which binds to a specific DNA consensus sequence to regulate transcription. The DNA recognition sequence depends on the composition of the bZIP dimer with the complex either binding to the preferred region of one of the partners or to a novel bZIP cognate site.

Properties: Dimerization is mediated by the basic leucine-zipper (bZIP) 60-80 amino acid domain, consisting of a highly conserved DNA binding basic region and a more diversified leucine zipper dimerization region. The latter domain adopts an alpha helical structure where leucine, or leucine-like, side chains line up on the same side of the helix and interact with the alpha helix of the leucine zipper of the other family member to enable dimer formation. DNA binding specificity appears to be linked to low-affinity binding sites which guide transcription factors to their cognate target sites.

Gene Ontology: regulation of transcription by RNA polymerase II (GO:0006357); nucleus (GO:0005634); RNA polymerase II transcription regulatory region sequence-specific DNA binding (GO:0000977); DNA-binding transcription factor activity, RNA polymerase II-specific (GO:0000981); RNA polymerase II transcription regulator complex (GO:0090575)